Ankrah2021 - Genome scale metabolic model of Drosophila gut microbe Lactobacillus plantarum (BioModels MODEL2002040006): Pentose and glucuronate interconversions
Organism: Lactiplantibacillus plantarum
12 reactions and 16 genes.

1. ABTOXy
   L-Arabinitol + NADP+ <=> L-Arabinose + H+ + NADPH  (cytoplasm)
   Genes: LpDm1_2029 or LpDm1_1530 or LpDm1_2219 or LpDm1_1842

2. L-arabinose isomerase, EC 5.3.1.4
   L-Arabinose <=> L-Ribulose  (cytoplasm)
   Genes: LpDm1_0991 or LpDm1_1316

3. XYLTD_Dr, EC 1.1.1.9
   NAD+ + Xylitol <=> H+ + NADH + L-Ribulose  (cytoplasm)
   Genes: LpDm1_2714

4. CRCT, EC 2.7.7.40
   CTP + H+ + D-Ribitol 5-phosphate => CDPribitol + Diphosphate  (cytoplasm)
   Genes: LpDm1_2715

5. D-fructose 6-phosphate phosphatase
   D-Fructose 6-phosphate + H2O => D-Fructose + Phosphate  (cytoplasm)
   Genes: LpDm1_2287 or LpDm1_0746 or LpDm1_1007

6. L-ribulose-phosphate 4-epimerase, EC 5.1.3.4
   L-Ribulose 5-phosphate <=> D-Xylulose 5-phosphate  (cytoplasm)
   Genes: LpDm1_0990

7. RMK2, EC 2.7.1.5
   ATP + L-Xylulose <=> ADP + H+ + D-Xylulose 1-phosphate  (cytoplasm)
   Genes: LpDm1_0964

8. SBTD_D, EC 1.1.1.14
   NAD+ + D-Sorbitol => D-Fructose + H+ + NADH  (cytoplasm)
   Genes: LpDm1_0999

9. SBTD_L_#1, EC 1.1.1.14
   NAD+ + L-Sorbitol => H+ + NADH + L-Sorbose  (cytoplasm)
   Genes: LpDm1_0999

10. SBTD, EC 1.1.1.14
   L-Iditol + NAD+ <=> H+ + NADH + L-Sorbose  (cytoplasm)
   Genes: LpDm1_0999

11. RBT5PDHy, EC 1.1.1.137
   NADP+ + D-Ribitol 5-phosphate <=> H+ + NADPH + D-Ribulose 5-phosphate  (cytoplasm)
   Genes: LpDm1_2714

12. Xylose isomerase, EC 5.3.1.5
   D-Xylose <=> D-Xylulose  (cytoplasm)
   Genes: LpDm1_2338 or LpDm1_1038

Genes: LpDm1_2029, LpDm1_1530, LpDm1_2219, LpDm1_1842, LpDm1_2715, LpDm1_2287, LpDm1_0746, LpDm1_1007, LpDm1_0990, LpDm1_0964, LpDm1_0999, LpDm1_2714, LpDm1_0991, LpDm1_1316, LpDm1_2338, LpDm1_1038